Organism: Mus musculus

Receptors in cell-cell communication lists:
Tnfsf4 (Tumor necrosis factor ligand superfamily member 4): listed by OmniPath ligrecextra; PMID 8076595, 16905106, 12134113

Ligand: B1ASL3